alpha-pinene (part 17 of 25)
Homo sapiens, Comparative Toxicogenomics Database, MeSH C005451

- [Air Pollutants results in increased abundance of [Acrolein co-treated with methacrylaldehyde co-treated with alpha-pinene co-treated with Ozone]] which results in increased expression of PRDM2 mRNA (PMID 32699268)
- [Acrolein co-treated with methacrylaldehyde co-treated with alpha-pinene co-treated with Ozone] results in increased expression of PREB mRNA (PMID 32699268)
- [Air Pollutants results in increased abundance of [Acrolein co-treated with methacrylaldehyde co-treated with alpha-pinene co-treated with Ozone]] which results in increased expression of PREB mRNA (PMID 32699268)
- [Acrolein co-treated with methacrylaldehyde co-treated with alpha-pinene co-treated with Ozone] results in increased expression of PREPL mRNA (PMID 32699268)
- [Air Pollutants results in increased abundance of [Acrolein co-treated with methacrylaldehyde co-treated with alpha-pinene co-treated with Ozone]] which results in increased expression of PREPL mRNA (PMID 32699268)
- [Acrolein co-treated with methacrylaldehyde co-treated with alpha-pinene co-treated with Ozone] results in decreased expression of PRICKLE1 mRNA (PMID 32699268)
- [Air Pollutants results in increased abundance of [Acrolein co-treated with methacrylaldehyde co-treated with alpha-pinene co-treated with Ozone]] which results in decreased expression of PRICKLE1 mRNA (PMID 32699268)
- [Acrolein co-treated with methacrylaldehyde co-treated with alpha-pinene co-treated with Ozone] results in increased oxidation of PRKAB1 mRNA (PMID 32699268)
- [Air Pollutants results in increased abundance of [Acrolein co-treated with methacrylaldehyde co-treated with alpha-pinene co-treated with Ozone]] which results in increased oxidation of PRKAB1 mRNA (PMID 32699268)
- [Acrolein co-treated with methacrylaldehyde co-treated with alpha-pinene co-treated with Ozone] results in increased expression of PRKAG1 mRNA (PMID 32699268)
- [Air Pollutants results in increased abundance of [Acrolein co-treated with methacrylaldehyde co-treated with alpha-pinene co-treated with Ozone]] which results in increased expression of PRKAG1 mRNA (PMID 32699268)
- [Acrolein co-treated with methacrylaldehyde co-treated with alpha-pinene co-treated with Ozone] results in decreased expression of and results in increased oxidation of PRKAR1A mRNA (PMID 32699268)
- [Air Pollutants results in increased abundance of [Acrolein co-treated with methacrylaldehyde co-treated with alpha-pinene co-treated with Ozone]] which results in decreased expression of and results in increased oxidation of PRKAR1A mRNA (PMID 32699268)
- [Acrolein co-treated with methacrylaldehyde co-treated with alpha-pinene co-treated with Ozone] results in increased oxidation of PRKAR2A mRNA (PMID 32699268)
- [Air Pollutants results in increased abundance of [Acrolein co-treated with methacrylaldehyde co-treated with alpha-pinene co-treated with Ozone]] which results in increased oxidation of PRKAR2A mRNA (PMID 32699268)
- [Acrolein co-treated with methacrylaldehyde co-treated with alpha-pinene co-treated with Ozone] results in increased expression of PRKCSH mRNA (PMID 32699268)
- [Air Pollutants results in increased abundance of [Acrolein co-treated with methacrylaldehyde co-treated with alpha-pinene co-treated with Ozone]] which results in increased expression of PRKCSH mRNA (PMID 32699268)
- [Acrolein co-treated with methacrylaldehyde co-treated with alpha-pinene co-treated with Ozone] results in increased oxidation of PRKDC mRNA (PMID 32699268)
- [Air Pollutants results in increased abundance of [Acrolein co-treated with methacrylaldehyde co-treated with alpha-pinene co-treated with Ozone]] which results in increased oxidation of PRKDC mRNA (PMID 32699268)
- [Acrolein co-treated with methacrylaldehyde co-treated with alpha-pinene co-treated with Ozone] results in increased oxidation of PRMT5 mRNA (PMID 32699268)
- [Air Pollutants results in increased abundance of [Acrolein co-treated with methacrylaldehyde co-treated with alpha-pinene co-treated with Ozone]] which results in increased oxidation of PRMT5 mRNA (PMID 32699268)
- [Acrolein co-treated with methacrylaldehyde co-treated with alpha-pinene co-treated with Ozone] results in increased oxidation of PROCR mRNA (PMID 32699268)
- [Air Pollutants results in increased abundance of [Acrolein co-treated with methacrylaldehyde co-treated with alpha-pinene co-treated with Ozone]] which results in increased oxidation of PROCR mRNA (PMID 32699268)
- [Acrolein co-treated with methacrylaldehyde co-treated with alpha-pinene co-treated with Ozone] results in increased oxidation of PRORP mRNA (PMID 32699268)
- [Air Pollutants results in increased abundance of [Acrolein co-treated with methacrylaldehyde co-treated with alpha-pinene co-treated with Ozone]] which results in increased oxidation of PRORP mRNA (PMID 32699268)
- [Acrolein co-treated with methacrylaldehyde co-treated with alpha-pinene co-treated with Ozone] results in increased oxidation of PROS1 mRNA (PMID 32699268)
- [Air Pollutants results in increased abundance of [Acrolein co-treated with methacrylaldehyde co-treated with alpha-pinene co-treated with Ozone]] which results in increased oxidation of PROS1 mRNA (PMID 32699268)
- [Acrolein co-treated with methacrylaldehyde co-treated with alpha-pinene co-treated with Ozone] results in increased expression of PROSER2 mRNA (PMID 32699268)
- [Air Pollutants results in increased abundance of [Acrolein co-treated with methacrylaldehyde co-treated with alpha-pinene co-treated with Ozone]] which results in increased expression of PROSER2 mRNA (PMID 32699268)
- [Acrolein co-treated with methacrylaldehyde co-treated with alpha-pinene co-treated with Ozone] results in increased oxidation of PRPF39 mRNA (PMID 32699268)
- [Air Pollutants results in increased abundance of [Acrolein co-treated with methacrylaldehyde co-treated with alpha-pinene co-treated with Ozone]] which results in increased oxidation of PRPF39 mRNA (PMID 32699268)
- [Acrolein co-treated with methacrylaldehyde co-treated with alpha-pinene co-treated with Ozone] results in increased oxidation of PRPS2 mRNA (PMID 32699268)
- [Air Pollutants results in increased abundance of [Acrolein co-treated with methacrylaldehyde co-treated with alpha-pinene co-treated with Ozone]] which results in increased oxidation of PRPS2 mRNA (PMID 32699268)
- [Acrolein co-treated with methacrylaldehyde co-treated with alpha-pinene co-treated with Ozone] results in increased oxidation of PRPSAP1 mRNA (PMID 32699268)
- [Air Pollutants results in increased abundance of [Acrolein co-treated with methacrylaldehyde co-treated with alpha-pinene co-treated with Ozone]] which results in increased oxidation of PRPSAP1 mRNA (PMID 32699268)
- [Acrolein co-treated with methacrylaldehyde co-treated with alpha-pinene co-treated with Ozone] results in decreased expression of and results in increased oxidation of PRR13 mRNA (PMID 32699268)
- [Air Pollutants results in increased abundance of [Acrolein co-treated with methacrylaldehyde co-treated with alpha-pinene co-treated with Ozone]] which results in decreased expression of and results in increased oxidation of PRR13 mRNA (PMID 32699268)
- [Acrolein co-treated with methacrylaldehyde co-treated with alpha-pinene co-treated with Ozone] results in increased expression of and results in increased oxidation of PRR5L mRNA (PMID 32699268)
- [Air Pollutants results in increased abundance of [Acrolein co-treated with methacrylaldehyde co-treated with alpha-pinene co-treated with Ozone]] which results in increased expression of and results in increased oxidation of PRR5L mRNA (PMID 32699268)
- [Acrolein co-treated with methacrylaldehyde co-treated with alpha-pinene co-treated with Ozone] results in increased oxidation of PRRC2C mRNA (PMID 32699268)
- [Air Pollutants results in increased abundance of [Acrolein co-treated with methacrylaldehyde co-treated with alpha-pinene co-treated with Ozone]] which results in increased oxidation of PRRC2C mRNA (PMID 32699268)
- [Acrolein co-treated with methacrylaldehyde co-treated with alpha-pinene co-treated with Ozone] results in increased oxidation of PRXL2A mRNA (PMID 32699268)
- [Air Pollutants results in increased abundance of [Acrolein co-treated with methacrylaldehyde co-treated with alpha-pinene co-treated with Ozone]] which results in increased oxidation of PRXL2A mRNA (PMID 32699268)
- [Acrolein co-treated with methacrylaldehyde co-treated with alpha-pinene co-treated with Ozone] results in decreased expression of and results in increased oxidation of PRXL2B mRNA (PMID 32699268)
- [Air Pollutants results in increased abundance of [Acrolein co-treated with methacrylaldehyde co-treated with alpha-pinene co-treated with Ozone]] which results in decreased expression of and results in increased oxidation of PRXL2B mRNA (PMID 32699268)
- [Acrolein co-treated with methacrylaldehyde co-treated with alpha-pinene co-treated with Ozone] results in increased oxidation of PSMA3 mRNA (PMID 32699268)
- [Air Pollutants results in increased abundance of [Acrolein co-treated with methacrylaldehyde co-treated with alpha-pinene co-treated with Ozone]] which results in increased oxidation of PSMA3 mRNA (PMID 32699268)
- [Acrolein co-treated with methacrylaldehyde co-treated with alpha-pinene co-treated with Ozone] results in increased oxidation of PSMA5 mRNA (PMID 32699268)
- [Air Pollutants results in increased abundance of [Acrolein co-treated with methacrylaldehyde co-treated with alpha-pinene co-treated with Ozone]] which results in increased oxidation of PSMA5 mRNA (PMID 32699268)
- [Acrolein co-treated with methacrylaldehyde co-treated with alpha-pinene co-treated with Ozone] results in increased expression of PSMA7 mRNA (PMID 32699268)
- [Air Pollutants results in increased abundance of [Acrolein co-treated with methacrylaldehyde co-treated with alpha-pinene co-treated with Ozone]] which results in increased expression of PSMA7 mRNA (PMID 32699268)
- [Acrolein co-treated with methacrylaldehyde co-treated with alpha-pinene co-treated with Ozone] results in increased oxidation of PSMC6 mRNA (PMID 32699268)
- [Air Pollutants results in increased abundance of [Acrolein co-treated with methacrylaldehyde co-treated with alpha-pinene co-treated with Ozone]] which results in increased oxidation of PSMC6 mRNA (PMID 32699268)
- [Acrolein co-treated with methacrylaldehyde co-treated with alpha-pinene co-treated with Ozone] results in increased oxidation of PSMD1 mRNA (PMID 32699268)
- [Air Pollutants results in increased abundance of [Acrolein co-treated with methacrylaldehyde co-treated with alpha-pinene co-treated with Ozone]] which results in increased oxidation of PSMD1 mRNA (PMID 32699268)
- [Acrolein co-treated with methacrylaldehyde co-treated with alpha-pinene co-treated with Ozone] results in decreased expression of PSMD11 mRNA (PMID 32699268)
- [Air Pollutants results in increased abundance of [Acrolein co-treated with methacrylaldehyde co-treated with alpha-pinene co-treated with Ozone]] which results in decreased expression of PSMD11 mRNA (PMID 32699268)
- [Acrolein co-treated with methacrylaldehyde co-treated with alpha-pinene co-treated with Ozone] results in increased expression of PSMD7 mRNA (PMID 32699268)
- [Air Pollutants results in increased abundance of [Acrolein co-treated with methacrylaldehyde co-treated with alpha-pinene co-treated with Ozone]] which results in increased expression of PSMD7 mRNA (PMID 32699268)
- [Acrolein co-treated with methacrylaldehyde co-treated with alpha-pinene co-treated with Ozone] results in increased oxidation of PSME1 mRNA (PMID 32699268)
- [Air Pollutants results in increased abundance of [Acrolein co-treated with methacrylaldehyde co-treated with alpha-pinene co-treated with Ozone]] which results in increased oxidation of PSME1 mRNA (PMID 32699268)
- [Acrolein co-treated with methacrylaldehyde co-treated with alpha-pinene co-treated with Ozone] results in increased expression of PTAFR mRNA (PMID 32699268)
- [Air Pollutants results in increased abundance of [Acrolein co-treated with methacrylaldehyde co-treated with alpha-pinene co-treated with Ozone]] which results in increased expression of PTAFR mRNA (PMID 32699268)
- [Acrolein co-treated with methacrylaldehyde co-treated with alpha-pinene co-treated with Ozone] results in increased oxidation of PTGS1 mRNA (PMID 32699268)
- [Air Pollutants results in increased abundance of [Acrolein co-treated with methacrylaldehyde co-treated with alpha-pinene co-treated with Ozone]] which results in increased oxidation of PTGS1 mRNA (PMID 32699268)
- [Acrolein co-treated with methacrylaldehyde co-treated with alpha-pinene co-treated with Ozone] results in increased expression of PTHLH mRNA (PMID 32699268)
- [Air Pollutants results in increased abundance of [Acrolein co-treated with methacrylaldehyde co-treated with alpha-pinene co-treated with Ozone]] which results in increased expression of PTHLH mRNA (PMID 32699268)
- [Acrolein co-treated with methacrylaldehyde co-treated with alpha-pinene co-treated with Ozone] results in increased oxidation of PTPA mRNA (PMID 32699268)
- [Air Pollutants results in increased abundance of [Acrolein co-treated with methacrylaldehyde co-treated with alpha-pinene co-treated with Ozone]] which results in increased oxidation of PTPA mRNA (PMID 32699268)
- [Acrolein co-treated with methacrylaldehyde co-treated with alpha-pinene co-treated with Ozone] results in decreased expression of PTPRA mRNA (PMID 32699268)
- [Air Pollutants results in increased abundance of [Acrolein co-treated with methacrylaldehyde co-treated with alpha-pinene co-treated with Ozone]] which results in decreased expression of PTPRA mRNA (PMID 32699268)
- [Acrolein co-treated with methacrylaldehyde co-treated with alpha-pinene co-treated with Ozone] results in increased oxidation of PTPRF mRNA (PMID 32699268)
- [Air Pollutants results in increased abundance of [Acrolein co-treated with methacrylaldehyde co-treated with alpha-pinene co-treated with Ozone]] which results in increased oxidation of PTPRF mRNA (PMID 32699268)
- [Acrolein co-treated with methacrylaldehyde co-treated with alpha-pinene co-treated with Ozone] results in decreased expression of and results in increased oxidation of PTPRK mRNA (PMID 32699268)
- [Air Pollutants results in increased abundance of [Acrolein co-treated with methacrylaldehyde co-treated with alpha-pinene co-treated with Ozone]] which results in decreased expression of and results in increased oxidation of PTPRK mRNA (PMID 32699268)
- [Acrolein co-treated with methacrylaldehyde co-treated with alpha-pinene co-treated with Ozone] results in decreased expression of PTPRU mRNA (PMID 32699268)
- [Air Pollutants results in increased abundance of [Acrolein co-treated with methacrylaldehyde co-treated with alpha-pinene co-treated with Ozone]] which results in decreased expression of PTPRU mRNA (PMID 32699268)
- [Acrolein co-treated with methacrylaldehyde co-treated with alpha-pinene co-treated with Ozone] results in increased oxidation of PUF60 mRNA (PMID 32699268)
- [Air Pollutants results in increased abundance of [Acrolein co-treated with methacrylaldehyde co-treated with alpha-pinene co-treated with Ozone]] which results in increased oxidation of PUF60 mRNA (PMID 32699268)
- [Acrolein co-treated with methacrylaldehyde co-treated with alpha-pinene co-treated with Ozone] results in increased oxidation of PUS1 mRNA (PMID 32699268)
- [Air Pollutants results in increased abundance of [Acrolein co-treated with methacrylaldehyde co-treated with alpha-pinene co-treated with Ozone]] which results in increased oxidation of PUS1 mRNA (PMID 32699268)
- [Acrolein co-treated with methacrylaldehyde co-treated with alpha-pinene co-treated with Ozone] results in increased oxidation of PUS3 mRNA (PMID 32699268)
- [Air Pollutants results in increased abundance of [Acrolein co-treated with methacrylaldehyde co-treated with alpha-pinene co-treated with Ozone]] which results in increased oxidation of PUS3 mRNA (PMID 32699268)
- [Acrolein co-treated with methacrylaldehyde co-treated with alpha-pinene co-treated with Ozone] results in increased oxidation of PWWP3A mRNA (PMID 32699268)
- [Air Pollutants results in increased abundance of [Acrolein co-treated with methacrylaldehyde co-treated with alpha-pinene co-treated with Ozone]] which results in increased oxidation of PWWP3A mRNA (PMID 32699268)
- [Acrolein co-treated with methacrylaldehyde co-treated with alpha-pinene co-treated with Ozone] results in increased oxidation of PXN mRNA (PMID 32699268)
- [Air Pollutants results in increased abundance of [Acrolein co-treated with methacrylaldehyde co-treated with alpha-pinene co-treated with Ozone]] which results in increased oxidation of PXN mRNA (PMID 32699268)
- [Acrolein co-treated with methacrylaldehyde co-treated with alpha-pinene co-treated with Ozone] results in increased oxidation of PYCR2 mRNA (PMID 32699268)
- [Air Pollutants results in increased abundance of [Acrolein co-treated with methacrylaldehyde co-treated with alpha-pinene co-treated with Ozone]] which results in increased oxidation of PYCR2 mRNA (PMID 32699268)
- [Acrolein co-treated with methacrylaldehyde co-treated with alpha-pinene co-treated with Ozone] results in increased oxidation of PYGO2 mRNA (PMID 32699268)
- [Air Pollutants results in increased abundance of [Acrolein co-treated with methacrylaldehyde co-treated with alpha-pinene co-treated with Ozone]] which results in increased oxidation of PYGO2 mRNA (PMID 32699268)
- [Acrolein co-treated with methacrylaldehyde co-treated with alpha-pinene co-treated with Ozone] results in increased oxidation of PYROXD1 mRNA (PMID 32699268)
- [Air Pollutants results in increased abundance of [Acrolein co-treated with methacrylaldehyde co-treated with alpha-pinene co-treated with Ozone]] which results in increased oxidation of PYROXD1 mRNA (PMID 32699268)
- [Acrolein co-treated with methacrylaldehyde co-treated with alpha-pinene co-treated with Ozone] results in increased expression of and results in increased oxidation of QARS1 mRNA (PMID 32699268)
- [Air Pollutants results in increased abundance of [Acrolein co-treated with methacrylaldehyde co-treated with alpha-pinene co-treated with Ozone]] which results in increased expression of and results in increased oxidation of QARS1 mRNA (PMID 32699268)
- [Acrolein co-treated with methacrylaldehyde co-treated with alpha-pinene co-treated with Ozone] results in increased expression of R3HDM2 mRNA (PMID 32699268)
- [Air Pollutants results in increased abundance of [Acrolein co-treated with methacrylaldehyde co-treated with alpha-pinene co-treated with Ozone]] which results in increased expression of R3HDM2 mRNA (PMID 32699268)
- [Acrolein co-treated with methacrylaldehyde co-treated with alpha-pinene co-treated with Ozone] results in increased oxidation of RAB34 mRNA (PMID 32699268)
- [Air Pollutants results in increased abundance of [Acrolein co-treated with methacrylaldehyde co-treated with alpha-pinene co-treated with Ozone]] which results in increased oxidation of RAB34 mRNA (PMID 32699268)
- [Acrolein co-treated with methacrylaldehyde co-treated with alpha-pinene co-treated with Ozone] affects the expression of RAB43 mRNA (PMID 32699268)
- [Air Pollutants results in increased abundance of [Acrolein co-treated with methacrylaldehyde co-treated with alpha-pinene co-treated with Ozone]] which affects the expression of RAB43 mRNA (PMID 32699268)
- [Acrolein co-treated with methacrylaldehyde co-treated with alpha-pinene co-treated with Ozone] results in increased oxidation of RAB5C mRNA (PMID 32699268)
- [Air Pollutants results in increased abundance of [Acrolein co-treated with methacrylaldehyde co-treated with alpha-pinene co-treated with Ozone]] which results in increased oxidation of RAB5C mRNA (PMID 32699268)
- [Acrolein co-treated with methacrylaldehyde co-treated with alpha-pinene co-treated with Ozone] results in increased expression of RABEP2 mRNA (PMID 32699268)
- [Air Pollutants results in increased abundance of [Acrolein co-treated with methacrylaldehyde co-treated with alpha-pinene co-treated with Ozone]] which results in increased expression of RABEP2 mRNA (PMID 32699268)
- [Acrolein co-treated with methacrylaldehyde co-treated with alpha-pinene co-treated with Ozone] results in increased oxidation of RABGGTA mRNA (PMID 32699268)
- [Air Pollutants results in increased abundance of [Acrolein co-treated with methacrylaldehyde co-treated with alpha-pinene co-treated with Ozone]] which results in increased oxidation of RABGGTA mRNA (PMID 32699268)
- [Acrolein co-treated with methacrylaldehyde co-treated with alpha-pinene co-treated with Ozone] results in increased oxidation of RAC2 mRNA (PMID 32699268)
- [Air Pollutants results in increased abundance of [Acrolein co-treated with methacrylaldehyde co-treated with alpha-pinene co-treated with Ozone]] which results in increased oxidation of RAC2 mRNA (PMID 32699268)
- [Acrolein co-treated with methacrylaldehyde co-treated with alpha-pinene co-treated with Ozone] results in increased oxidation of RACGAP1 mRNA (PMID 32699268)
- [Air Pollutants results in increased abundance of [Acrolein co-treated with methacrylaldehyde co-treated with alpha-pinene co-treated with Ozone]] which results in increased oxidation of RACGAP1 mRNA (PMID 32699268)
- [Acrolein co-treated with methacrylaldehyde co-treated with alpha-pinene co-treated with Ozone] results in decreased expression of and results in increased oxidation of RAD17 mRNA (PMID 32699268)
- [Air Pollutants results in increased abundance of [Acrolein co-treated with methacrylaldehyde co-treated with alpha-pinene co-treated with Ozone]] which results in decreased expression of and results in increased oxidation of RAD17 mRNA (PMID 32699268)
- [Acrolein co-treated with methacrylaldehyde co-treated with alpha-pinene co-treated with Ozone] results in increased oxidation of RAD23A mRNA (PMID 32699268)
- [Air Pollutants results in increased abundance of [Acrolein co-treated with methacrylaldehyde co-treated with alpha-pinene co-treated with Ozone]] which results in increased oxidation of RAD23A mRNA (PMID 32699268)
- [Acrolein co-treated with methacrylaldehyde co-treated with alpha-pinene co-treated with Ozone] results in decreased expression of and results in increased oxidation of RAD50 mRNA (PMID 32699268)
- [Air Pollutants results in increased abundance of [Acrolein co-treated with methacrylaldehyde co-treated with alpha-pinene co-treated with Ozone]] which results in decreased expression of and results in increased oxidation of RAD50 mRNA (PMID 32699268)
- [Acrolein co-treated with methacrylaldehyde co-treated with alpha-pinene co-treated with Ozone] results in increased oxidation of RAD54B mRNA (PMID 32699268)
- [Air Pollutants results in increased abundance of [Acrolein co-treated with methacrylaldehyde co-treated with alpha-pinene co-treated with Ozone]] which results in increased oxidation of RAD54B mRNA (PMID 32699268)
- [Acrolein co-treated with methacrylaldehyde co-treated with alpha-pinene co-treated with Ozone] results in increased expression of RALGDS mRNA (PMID 32699268)
- [Air Pollutants results in increased abundance of [Acrolein co-treated with methacrylaldehyde co-treated with alpha-pinene co-treated with Ozone]] which results in increased expression of RALGDS mRNA (PMID 32699268)
- [Acrolein co-treated with methacrylaldehyde co-treated with alpha-pinene co-treated with Ozone] results in increased oxidation of RANBP3 mRNA (PMID 32699268)
- [Air Pollutants results in increased abundance of [Acrolein co-treated with methacrylaldehyde co-treated with alpha-pinene co-treated with Ozone]] which results in increased oxidation of RANBP3 mRNA (PMID 32699268)
- [Acrolein co-treated with methacrylaldehyde co-treated with alpha-pinene co-treated with Ozone] results in increased oxidation of RAP1B mRNA (PMID 32699268)
- [Air Pollutants results in increased abundance of [Acrolein co-treated with methacrylaldehyde co-treated with alpha-pinene co-treated with Ozone]] which results in increased oxidation of RAP1B mRNA (PMID 32699268)
- [Acrolein co-treated with methacrylaldehyde co-treated with alpha-pinene co-treated with Ozone] results in decreased expression of and results in increased oxidation of RAP1GDS1 mRNA (PMID 32699268)
- [Air Pollutants results in increased abundance of [Acrolein co-treated with methacrylaldehyde co-treated with alpha-pinene co-treated with Ozone]] which results in decreased expression of and results in increased oxidation of RAP1GDS1 mRNA (PMID 32699268)
- [Acrolein co-treated with methacrylaldehyde co-treated with alpha-pinene co-treated with Ozone] results in increased oxidation of RAPGEF6 mRNA (PMID 32699268)
- [Air Pollutants results in increased abundance of [Acrolein co-treated with methacrylaldehyde co-treated with alpha-pinene co-treated with Ozone]] which results in increased oxidation of RAPGEF6 mRNA (PMID 32699268)
- [Acrolein co-treated with methacrylaldehyde co-treated with alpha-pinene co-treated with Ozone] results in increased expression of RAVER2 mRNA (PMID 32699268)
- [Air Pollutants results in increased abundance of [Acrolein co-treated with methacrylaldehyde co-treated with alpha-pinene co-treated with Ozone]] which results in increased expression of RAVER2 mRNA (PMID 32699268)
- [Acrolein co-treated with methacrylaldehyde co-treated with alpha-pinene co-treated with Ozone] results in increased oxidation of RB1 mRNA (PMID 32699268)
- [Air Pollutants results in increased abundance of [Acrolein co-treated with methacrylaldehyde co-treated with alpha-pinene co-treated with Ozone]] which results in increased oxidation of RB1 mRNA (PMID 32699268)
- [Acrolein co-treated with methacrylaldehyde co-treated with alpha-pinene co-treated with Ozone] results in increased expression of RBFOX2 mRNA (PMID 32699268)
- [Air Pollutants results in increased abundance of [Acrolein co-treated with methacrylaldehyde co-treated with alpha-pinene co-treated with Ozone]] which results in increased expression of RBFOX2 mRNA (PMID 32699268)
- [Acrolein co-treated with methacrylaldehyde co-treated with alpha-pinene co-treated with Ozone] results in increased expression of RBM14 mRNA (PMID 32699268)
- [Air Pollutants results in increased abundance of [Acrolein co-treated with methacrylaldehyde co-treated with alpha-pinene co-treated with Ozone]] which results in increased expression of RBM14 mRNA (PMID 32699268)
- [Acrolein co-treated with methacrylaldehyde co-treated with alpha-pinene co-treated with Ozone] results in increased oxidation of RBM15 mRNA (PMID 32699268)
- [Air Pollutants results in increased abundance of [Acrolein co-treated with methacrylaldehyde co-treated with alpha-pinene co-treated with Ozone]] which results in increased oxidation of RBM15 mRNA (PMID 32699268)
- [Acrolein co-treated with methacrylaldehyde co-treated with alpha-pinene co-treated with Ozone] results in increased oxidation of RBM22 mRNA (PMID 32699268)
- [Air Pollutants results in increased abundance of [Acrolein co-treated with methacrylaldehyde co-treated with alpha-pinene co-treated with Ozone]] which results in increased oxidation of RBM22 mRNA (PMID 32699268)
- [Acrolein co-treated with methacrylaldehyde co-treated with alpha-pinene co-treated with Ozone] results in increased oxidation of RBM39 mRNA (PMID 32699268)
- [Air Pollutants results in increased abundance of [Acrolein co-treated with methacrylaldehyde co-treated with alpha-pinene co-treated with Ozone]] which results in increased oxidation of RBM39 mRNA (PMID 32699268)
- [Acrolein co-treated with methacrylaldehyde co-treated with alpha-pinene co-treated with Ozone] results in increased oxidation of RBM42 mRNA (PMID 32699268)
- [Air Pollutants results in increased abundance of [Acrolein co-treated with methacrylaldehyde co-treated with alpha-pinene co-treated with Ozone]] which results in increased oxidation of RBM42 mRNA (PMID 32699268)
- [Acrolein co-treated with methacrylaldehyde co-treated with alpha-pinene co-treated with Ozone] results in increased oxidation of RBM47 mRNA (PMID 32699268)
- [Air Pollutants results in increased abundance of [Acrolein co-treated with methacrylaldehyde co-treated with alpha-pinene co-treated with Ozone]] which results in increased oxidation of RBM47 mRNA (PMID 32699268)
- [Acrolein co-treated with methacrylaldehyde co-treated with alpha-pinene co-treated with Ozone] results in increased oxidation of RCC1 mRNA (PMID 32699268)
- [Air Pollutants results in increased abundance of [Acrolein co-treated with methacrylaldehyde co-treated with alpha-pinene co-treated with Ozone]] which results in increased oxidation of RCC1 mRNA (PMID 32699268)
- [Acrolein co-treated with methacrylaldehyde co-treated with alpha-pinene co-treated with Ozone] results in increased oxidation of RCOR3 mRNA (PMID 32699268)
- [Air Pollutants results in increased abundance of [Acrolein co-treated with methacrylaldehyde co-treated with alpha-pinene co-treated with Ozone]] which results in increased oxidation of RCOR3 mRNA (PMID 32699268)
